Agonist (e.g., bradykinin) binds bradykinin receptors
G Protein-Coupled Receptors (GPCRs)-Mediated Calcium Signaling in Ovarian Cancer: Focus on GPCRs activated by Neurotransmitters and Inflammation-Associated Molecules. Dragoș-Valentin Predescu, et al. Int J Mol Sci. 2019 Nov;20(22):5568. PMC6888001, F6

The agonist (e.g., bradykinin) binds bradykinin receptors. B1 and B2 receptors couple the PLC signaling pathway with a stimulatory effect (+) that triggers intracellular calcium release (↑ Ca2+), while B2 couples the AC signaling pathway with an inhibitory effect (-) that induces cAMP decrease (↓ cAMP). Additionally, B2 receptors also form dimers with D2 receptors (agonist – dopamine) and couple to AC signaling pathway increasing cAMP []. B2 receptors have high expression in some ovarian cell lines, while bradykinin levels are high in ascites of ovarian cancer patients.
